Transcription factor: TCF21 (transcription factor 21)
Species: Homo sapiens
Database: CollecTRI
Content: signed transcription factor to target gene interactions collected from curated and text-mined resources

Activated targets (4):
- CCN2 (cellular communication network factor 2): ExTRI, NTNU curated; PMID 17551956
- CNN1 (calponin 1): NTNU curated; PMID 17551956
- FN1 (fibronectin 1): ExTRI, NTNU curated; PMID 17551956
- TAGLN (transgelin): ExTRI, NTNU curated; PMID 17551956

Repressed targets (2):
- CDKN1A (cyclin dependent kinase inhibitor 1A): ExTRI, GEREDB; PMID 12493738
- NR5A1 (nuclear receptor subfamily 5 group A member 1): GEREDB; PMID 11287187, 15289436

Targets with no sign in the literature, counted as activated by default (10):
- ACTA2 (actin alpha 2, smooth muscle): ExTRI; PMID 17551956
- AR (androgen receptor): ExTRI; PMID 15919722
- CKM (creatine kinase, M-type): ExTRI; PMID 12493738
- CYP11A1 (cytochrome P450 family 11 subfamily A member 1): ExTRI; PMID 15289436
- KISS1 (KiSS-1 metastasis suppressor): ExTRI; PMID 21771727
- RHO (rhodopsin): ExTRI; PMID 17551956
- ROCK1 (Rho associated coiled-coil containing protein kinase 1): ExTRI; PMID 17551956
- RXFP2 (relaxin family peptide receptor 2): ExTRI, GEREDB; PMID 19416211
- SF1 (splicing factor 1): ExTRI; PMID 23313103
- STAR (steroidogenic acute regulatory protein): ExTRI; PMID 23313103
